Organism: Homo sapiens

Regulation collected from pathway and interaction resources:
ARID3A (AT-rich interactive domain-containing protein 3A) induces transcription of [this gene product] [SIGNOR; PMID 16738337]

Intercellular roles and location: ecm, plasma membrane, secreted

Target: P0DOX6
Identifier: P0DOX6
Protein name: Immunoglobulin mu heavy chain